Reaction: Hydrogen cyanide + Acetaldehyde + Ammonia <=> alpha-Aminopropiononitrile + H2O
KEGG reaction R01410

[Equation]
Hydrogen cyanide + Acetaldehyde + Ammonia <=> alpha-Aminopropiononitrile + H2O

[Compounds]
- H2O (C00001, H2O)
- Ammonia (C00014, NH3)
- Acetaldehyde (C00084, C2H4O)
- Hydrogen cyanide (C01326, CHN)
- alpha-Aminopropiononitrile (C05714, C3H6N2)

[Substrate-product pairs]
- Hydrogen cyanide / alpha-Aminopropiononitrile (RC00598)
- Acetaldehyde / alpha-Aminopropiononitrile (RC02305)

[Pathways]
- Cyanoamino acid metabolism (map00460)
- Metabolic pathways (map01100)

[Comment]
- multi-step reaction
- possibly intermediate (Schiff base)
